Candidate Homo sapiens genes, from OCR of the figure and alias matching: PC, AN, COPA, IGH, MAL, CIT, CAST, ADO, DIP, HAMP, 100187907

Caption: Regulation of the genetic network by metabolite pools of the following biological functions (central carbon pathway, redox and respiration coordination, phosphate starvation, nitrogen gestion, carbohydrates, nucleotide and amino acids metabolism, ribosome activity). SCS refers to secondary carbon source, PCS to primary carbon source, and SNS to secondary nitrogen source. The convention for the graphic representation is the same as for Figure 2.
Paper: Reconstruction and analysis of the genetic and metabolic regulatory networks of the central metabolism of Bacillus subtilis. Anne Goelzer, et al. BMC Syst Biol. 2008;2:20-20. PMC2311275, F4
Pathway figure: Following biological functions (central carbon pathway, redox and respiration coordination, phosphate starvation, nitrogen gestion, carbohydrates, nucleotide and amino acids metabolism, ribosome activity)
